Causal activity model. Organism: Homo sapiens.

1. DNA-binding transcription repressor activity, RNA polymerase II-specific, enabled by ZNF800 [direct assay: PMID 37883554]
   input: PAX4 [PMID 37883554]
   occurs in: chromatin [PMID 37883554]
   part of: negative regulation of enteroendocrine cell differentiation [PMID 37883554]
   indirectly negatively regulates (-) step 8 (PAX4 DNA-binding transcription repressor activity, RNA polymerase II-specific) [direct assay: PMID 37883554]; step 2 (PAX4 DNA-binding transcription repressor activity, RNA polymerase II-specific) [direct assay: PMID 37883554]
2. DNA-binding transcription repressor activity, RNA polymerase II-specific, enabled by PAX4 [direct assay: PMID 37883554]
   input: ARX [PMID 37883554]
   occurs in: chromatin [GO_REF:0000024]
   part of: negative regulation of enteroendocrine cell differentiation [PMID 37883554]
   indirectly negatively regulates (-) step 7 (ARX DNA-binding transcription factor activity, RNA polymerase II-specific) [direct assay: PMID 37883554]; step 6 (ARX DNA-binding transcription factor activity, RNA polymerase II-specific) [direct assay: PMID 37883554]; step 5 (ARX DNA-binding transcription factor activity, RNA polymerase II-specific) [direct assay: PMID 37883554]; step 4 (ARX DNA-binding transcription factor activity, RNA polymerase II-specific) [direct assay: PMID 37883554]; step 3 (ARX DNA-binding transcription factor activity, RNA polymerase II-specific) [direct assay: PMID 37883554]
3. DNA-binding transcription factor activity, RNA polymerase II-specific, enabled by ARX [direct assay: PMID 16301625]
   occurs in: chromatin [PMID 22194193]
   part of: intestinal type D enteroendocrine cell differentiation [PMID 37883554]
4. DNA-binding transcription factor activity, RNA polymerase II-specific, enabled by ARX [direct assay: PMID 16301625]
   occurs in: chromatin [PMID 22194193]
   part of: intestinal type N enteroendocrine cell differentiation [PMID 37883554]
5. DNA-binding transcription factor activity, RNA polymerase II-specific, enabled by ARX [direct assay: PMID 16301625]
   occurs in: chromatin [PMID 22194193]
   part of: intestinal type L enteroendocrine cell differentiation [PMID 37883554]
6. DNA-binding transcription factor activity, RNA polymerase II-specific, enabled by ARX [direct assay: PMID 16301625]
   occurs in: chromatin [PMID 22194193]
   part of: intestinal type I enteroendocrine cell differentiation [PMID 37883554]
7. DNA-binding transcription factor activity, RNA polymerase II-specific, enabled by ARX [direct assay: PMID 16301625]
   occurs in: chromatin [PMID 22194193]
   part of: intestinal type G enteroendocrine cell differentiation [PMID 37883554]
8. DNA-binding transcription repressor activity, RNA polymerase II-specific, enabled by PAX4 [direct assay: PMID 37883554]
   occurs in: chromatin [GO_REF:0000024]
   part of: intestinal enterochromaffin enteroendocrine cell differentiation [PMID 37883554]

Gene products: ARX, PAX4, ZNF800

Model: ZNF800 acts as a master repressor of enteroendocrine differentiation (Human).